BCL2L1 (BCL2 like 1)
Homo sapiens, PhosphoSitePlus regulatory sites

Protein type: Apoptosis; Autophagy; Membrane protein, integral; Mitochondrial
UniProt: Q07817

Modified sites with a known effect (6):
- T47 phosphorylation: GTESEMEtPSAINGN | process: cell cycle regulation; apoptosis, altered; apoptosis, induced | protein binding: CDK1 (disrupted) | note: A peptide surrounding T47 and S62 phosphorylation sites impeded inhibition of CDK1.  apoptotoc function of bcl-xl was not affected. | PMID 10617621; 17369848
- S49 phosphorylation: ESEMETPsAINGNPS | function: protein conformation | process: cell cycle regulation; cell growth, inhibited | note: growth inhibited in both SA and SD mutants; stabilizes G2 arrest;  enables cytokinesis and mitotic exit | PMID 21840391; 27398719; 28486788
- S62 phosphorylation: PSWHLADsPAVNGAT | function: activity, induced; molecular association, regulation; intracellular localization; protein conformation | process: cell cycle regulation; apoptosis, altered; cell growth, inhibited; apoptosis, induced | protein binding: BAK1 (disrupted); CDK1 (disrupted); CDK1 (induced); BAX (disrupted) | PMID 12633850; 17369848; 18794113; 18974096; 20363734; 22617334; 24013390; 27398719; 28486788; 31367011; 34064109; 35436470
- K87 ubiquitylation: VIPMAAVkQALREAG | function: protein degradation | process: apoptosis, induced | PMID 31792461
- T115 phosphorylation: LTSQLHItPGTAYQS | domain Bcl-2 | process: apoptosis, induced | PMID 10617621
- S145 phosphorylation: GRIVAFFsFGGALCV | domain Bcl-2 | function: protein stabilization; molecular association, regulation | process: carcinogenesis, induced; apoptosis, inhibited | protein binding: RNF152 (disrupted) | note: inhibits ubiquitination | PMID 34098062
